MNXR144568: TRANS-RXNAVI-26524.ce.brachyexp.GALACTOSAMINE_GALACTOSAMINE

Reaction: PMF [side 1] + D-galactosamine [side 1] = PMF [side 2] + D-galactosamine [side 2]
Mass and charge balanced. Transport between compartments.
Compounds:
- PMF (MNXM01; mnx:PMF), H, charge 1, SMILES [H+]
- D-galactosamine (MNXM1105683; chebi:144817), C6H14NO5, charge 1, SMILES [NH3+][C@H]1C(O)O[C@H](CO)[C@H](O)[C@@H]1O

The same reaction in each source database:
- ModelSEED rxn05713 (TRANS-RXNAVI-26524.ce.brachyexp.GALACTOSAMINE_GALACTOSAMINE; D-Galactosamine transport in via proton symport): H+ [outside] + D-Chondrosamine [outside] = H+ [inside] + D-Chondrosamine [inside]
- VMH GALAMt2r: h [extracellular] + D-Galactosamine [extracellular] => h [cytosol] + D-Galactosamine [cytosol]
